Reaction: H2O + Raffinose <-> D-Fructose + Melibiose (SABIO-RK)
Pathways: Galactose metabolism
KEGG Reaction: R06100
MetaNetX Reaction: MNXR146227

Solanum tuberosum: beta-fructofuranosidase (EC 3.2.1.26).
  - Raffinose + H2O => Melibiose + D-Fructose; pH 4.5, 37 °C; Km(Raffinose) 0.037 ± 0.001 M
  - H2O + Raffinose => D-Fructose + Melibiose; pH 4.5, 37 °C; Km(Raffinose) 0.042 ± 0.0012 M
  - H2O + Raffinose => D-Fructose + Melibiose; pH 6.5, 37 °C; Km(Raffinose) 0.187 ± 0.0026 M
  - H2O + Raffinose => D-Fructose + Melibiose; pH 6.5, 37 °C; Km(Raffinose) 0.148 ± 0.0042 M
Triticum aestivum: beta-fructofuranosidase (EC 3.2.1.26). Source: Wheat invertases : characterization of cell wall-bound and soluble forms (PMID 16664223).
  - Raffinose + H2O => Melibiose + D-Fructose; tissue coleoptile; pH 5.5, 37 °C; Vmax 2.71e-06 mol/s, Km(Raffinose) 0.0196 M